MNXR117516: Trm1 (ambiguous)

Reaction: 4 S-adenosyl-L-homocysteine + an N2-dimethylguanine26/N2-dimethylguanine27 + 4 H(+) = a guanine26/guanine27 in tRNA + 4 S-adenosyl-L-methionine
Mass and charge balanced.
EC numbers: 2.1.1.215 (tRNA (guanine(26)-N(2)/guanine(27)-N(2))-dimethyltransferase)

The same reaction in each source database:
- MetaCyc RXN-12382: 4 S-adenosyl-L-methionine + a guanine26/guanine27 in tRNA => an N2-dimethylguanine26/N2-dimethylguanine27 + 4 S-adenosyl-L-homocysteine + 4 H+
- ModelSEED rxn22840 (Trm1 (ambiguous); RXN-12382.c; S-adenosyl-L-methionine:tRNA (guanine26-N2/guanine27-N2)-dimethyltransferase; Trm1[tRNA (m2(2)G26) methyltransferase]; tRNA (N2,N2-guanine)-dimethyltransferase; tRNA (guanine26-N2/guanine27-N2)-dimethyltransferase; tRNA (m2(2G26) methyltransferase): 4 S-Adenosyl-L-methionine + Guanine26-Guanine27-in-tRNAs = 4 S-Adenosyl-homocysteine + 4 H+ + tRNA-Containing-N2-DiMeGua-26-DiMeGua27
